A drug

Properties:
Formula: C17H20N2S. HCl
Exact mass: 320.1114
Mol weight: 320.88

Efficacy:
Antipsychotic, Dopamine D2 receptor antagonist

Targets:
DRD2

Pathways of the targets:
Neuroactive ligand-receptor interaction (hsa04080)
Dopaminergic synapse (hsa04728)

Interactions:
Drug interaction

Class:
Neuropsychiatric agent
DG01478  Dopamine antagonist
DG01474  Dopamine D2-receptor antagonist
DG03200  Antipsychotic agent
DG01905  Phenothiazine antipsychotics

Name of this drug: Promazine hydrochloride (USP)
KEGG drug D00797
Also called: Sparine (TN)

Classification:
Anatomical Therapeutic Chemical (ATC) classification > N NERVOUS SYSTEM > N05 PSYCHOLEPTICS > N05A ANTIPSYCHOTICS > N05AA Phenothiazines with aliphatic side-chain > N05AA03 Promazine
Drug groups > Neuropsychiatric agent > DG01478  Dopamine antagonist > DG01474  Dopamine D2-receptor antagonist > DG00869  Promazine
Drug groups > Neuropsychiatric agent > DG03200  Antipsychotic agent > DG01905  Phenothiazine antipsychotics > DG00869  Promazine
Target-based classification of drugs > G Protein-coupled receptors > Rhodopsin family > Dopamine > DRD2

Comment:
Phenothiazine derivative
ATC code: N05AA03
Chemical structure group: DG00869

Cross-references:
CAS: 53-60-1
PubChem: 7847862
ChEBI: 8460
LigandBox: D00797
J-GLOBAL: J231.247F
